Tspo (MGI:MGI:88222)
GO-CAM causal activity model. Organism: Mus musculus.

Other statements:
- Tspo (located in mitochondrion (part of brain)) [high throughput direct assay: PMID 14651853]
- Tspo (located in mitochondrion (part of liver)) [high throughput direct assay: PMID 14651853]
- Tspo (located in mitochondrion (part of metanephros)) [high throughput direct assay: PMID 14651853]
- Tspo (located in mitochondrion) [high throughput direct assay: PMID 18614015]